Reaction: queuine (MNXM1104274) + Guanine34-in-tRNA-with-GUN-anticodon (MNXM526143) = tRNAs-with-queuosine (MNXM722290) + guanine (MNXM733114)
Mass and charge balanced.
Compounds:
- queuine (MNXM1104274; chebi:17433), C12H15N5O3, charge 0, SMILES NC1=NC2=C(C(=O)N1)C(CN[C@H]1C=C[C@H](O)[C@@H]1O)=CN2
- Guanine34-in-tRNA-with-GUN-anticodon (MNXM526143; seedM:cpd27201), C10H11N5O11P2*2, charge -2, SMILES [*]OP(=O)([O-])OC[C@H]1O[C@@H](N2C=NC3=C2N=C(N)NC3=O)[C@H](O)[C@@H]1OP(=O)([O-])O[*]
- tRNAs-with-queuosine (MNXM722290; seedM:cpd28602), C17H21N5O13P2*2, charge -2, SMILES [*]OP(=O)([O-])OC[C@H]1O[C@@H](N2C=C(CNC3C=C[C@H](O)[C@@H]3O)C3=C2N=C(N)NC3=O)[C@H](O)[C@@H]1OP(=O)([O-])O[*]
- guanine (MNXM733114; chebi:16235), C5H5N5O, charge 0, SMILES NC1=NC2=C(N=CN2)C(=O)N1

The same reaction in each source database:
- ModelSEED: Base Q + Guanine34-in-tRNA-with-GUN-anticodon = Guanine + tRNAs-with-queuosine

Names: Q-insertase; QUEUOSINE-TRNA-RIBOSYLTRANSFERASE-RXN.c; TGT; [tRNA]-guanine:queuine tRNA-D-ribosyltransferase; guanine insertion enzyme; guanine, queuine-tRNA transglycosylase; queuine tRNA-ribosyltransferase; queuine transfer ribonucleate ribosyltransferase; tRNA guanine transglycosidase; tRNA transglycosylase; tRNA-guanine transglycosylase; tRNA-guanine:queuine tRNA-D-ribosyltransferase; transfer ribonucleate glycosyltransferase; transfer ribonucleic acid guanine transglycosylase; tRNA-guanosine(34) preQ1 transglycosylase
EC numbers: 2.4.2.29 (tRNA-guanosine(34) preQ1 transglycosylase)
Source identifiers: ModelSEED rxn20660
MetaNetX MNXR175680
